Involvement and regulation of lncRNAs in M1‐like macrophage polarization
Long non‐coding RNA expressed in macrophage co‐varies with the inflammatory phenotype during macrophage development and polarization. Yixin Xie, et al. J Cell Mol Med. 2019 Oct;23(10):6530-6542. PMC6787567, F3

Involvement and regulation of lncRNAs in M1‐like macrophage polarization. Many toll‐like receptor (TLR)‐triggered polarization of M1‐like macrophage mainly depends on nuclear factor‐κB (NF‐κB) signalling pathway. At the plasma membrane, the binding of myeloid differentiation marker 88 (MyD88) to TLRs results in the recruitment and phosphorylation of IL‐1 receptor‐associated kinases (IRAKs), which facilitates oligomerization (via K63) and auto‐ubiquitination (via E2 ubiquitin ligase Ubc13) of TNF receptor‐associated factor 6 (TRAF6). Ubiquitinated TRAF6 subsequently activates other signalling proteins, such as transforming growth factor β‐activated kinase (TAK1). Then TAK1 activates the inhibitor of κB α (IκBα) kinases (IKKs), leading to degradation of IκBα and activation of NF‐κB, immune and inflammatory responses. LncRNAs promote the development of M1 macrophage via NF‐κB or other pathways showed in red font, whereas negative regulated displayed in blue font, , ,

Candidate Homo sapiens genes, from OCR of the figure and alias matching: TLR4, TLR2, JAK1, MYD88, HNRNPU, TRAF6, NKILA, HNRNPAB, FIRRE, IL2, IL4, IL6, IL3, IL5, IL7, THRIL, HNRNPL, MT-CO2, MALAT1, SIRT1, SET, IL18
Candidate Mus musculus genes, from OCR of the figure and alias matching: Tlr4, Tlr2, Ifna, Jak1, Myd88, Mirt2, Hnrnpu, Traf6, Firre, Il2, Il4, Il1, Il6, Il3, Il5, Il7, Hnrnpl, mt-Co2, Malat1, Sirt1, Set, Hnrnpab, Il18, su
